Category: Mammary glands
Organism: Homo sapiens
Source: UniProt tissue, tissue

Members (11):
1. ASPN, ATP2C2, BCL2L2, BNC1, CLCA4, CRB3, GIMAP7, KRT17, MAP4K1, OBP2B, ZNRF2